MNXR179261: rhamnosyl transferase

Reaction: dTDP-beta-L-rhamnose + Undecaprenyl-diphosphate-galactose = Undecaprenyl diphosphate galactose-rhamnose + dTDP
Not balanced or not checked.
Compounds:
- dTDP-beta-L-rhamnose (MNXM1106112; chebi:57510), C16H24N2O15P2, charge -2, SMILES CC1=CN([C@H]2C[C@H](O)[C@@H](COP(=O)([O-])OP(=O)([O-])O[C@H]3O[C@@H](C)[C@H](O)[C@@H](O)[C@H]3O)O2)C(=O)NC1=O
- Undecaprenyl-diphosphate-galactose (MNXM147330; biggM:udcdpgal)
- Undecaprenyl diphosphate galactose-rhamnose (MNXM147331; biggM:udcpgr)
- dTDP (MNXM152; chebi:58369), C10H13N2O11P2, charge -3, SMILES CC1=CN([C@H]2C[C@H](O)[C@@H](COP(=O)([O-])OP(=O)([O-])[O-])O2)C(=O)NC1=O

The same reaction in each source database:
- ModelSEED rxn30538 (rhamnosyl transferase; UDCPRT): dTDP-rhamnose + Undecaprenyl diphosphate galactose = H+ + dTDP + Undecaprenyl diphosphate galactose-rhamnose
